CAF Mitochondrial Reprogramming Drives Tumor Progression
Mitochondrial Metabolic Reprogramming in Colorectal Cancer-Associated Fibroblasts: An Up-to-Date Review. Ying Li, et al. Cancers (Basel). 2026 Jun;18(11). PMC13255925, F1

CAF Mitochondrial Reprogramming Drives Tumor Progression. Cancer-associated fibroblasts (CAFs) are activated by tumor microenvironment (TME)-derived signals, including cytokines, reactive oxygen species (ROS) and hypoxia. In colorectal cancer (CRC), tumor cells predominantly rely on aerobic glycolysis (Warburg effect), leading to increased lactate production. Lactate is transported between CRC cells and CAFs via monocarboxylate transporters (MCT1 and MCT4), establishing a metabolic coupling that supports CAF bioenergetic remodeling and contributes to the reverse Warburg effect. Within CAFs, mitochondrial reprogramming acts as a central regulatory hub integrating multiple processes, including mitochondrial dynamics, mitophagy, bioenergetic adaptation and redox signaling pathways. The red upward arrows indicate enhanced mitochondrial activity and metabolic adaptation, including increased glycolytic flux and altered fission–fusion dynamics within CAFs. These coordinated mitochondrial alterations promote the production and secretion of metabolites, growth factors, and extracellular matrix (ECM) components. Functionally, CAF mitochondrial reprogramming may contribute to tumor progression by enhancing cancer cell proliferation, ECM remodeling, drug resistance, and immune evasion. Collectively, these findings highlight CAF mitochondria as key mediators of tumor–stroma interactions and potential targets for therapeutic intervention. Created in BioRender. Jeon, J. (2026) https://BioRender.com/94jartm (accessd on 4 May 2026). Abbreviations: CAF, cancer-associated fibroblast; CRC, colorectal cancer; TME, tumor microenvironment; mtDNA, mitochondrial DNA; ROS, reactive oxygen species; HIF-1α, hypoxia-inducible factor 1-alpha; NF-κB, nuclear factor kappa B; cGAS, cyclic GMP–AMP synthase; STING, stimulator of interferon genes; OXPHOS, oxidative phosphorylation; MCT1, monocarboxylate transporter 1; MCT4, monocarboxylate transporter 4
